Possible Homo sapiens genes, matched automatically to the figure's text: PTEN, MTOR, BRD4

Caption: A. Increased activity of the PI3K/AKT/mTOR pathway. Left: BET inhibition and normal PI3K/AKT/mTOR signaling. The binding of ligands, such as growth factors, hormones, or cytokines, to receptor tyrosine kinases (RTKs) activates PI3K. PI3K coverts PIP2 to PIP3, and PTEN counteracts PI3K by dephosphorylating PIP3. PIP3 mediates the phosphorylation, and thus activation, of AKT which leads to the activation of mTOR. mTOR signaling normally drives critical cellular process including cell growth, translation, and proliferation, but BETi suppress expression of the genes responsible for these processes. Right: The PI3K/AKT/mTOR pathway can remain active if PTEN is mutated, preventing it from converting PIP3 to PIP2, or if PI3K has an activating mutation. Both mutations increase phosphorylation of PIP3, maintaining activity of AKT and mTOR and overcoming BETi-mediated suppression of gene expression. B. Increased phosphorylation of BRD4. Left: BRD4 is phosphorylated by CK2 and dephosphorylated by PP2A. When BETi (blue circle) binds to BRD4, it prevents localization of BRD4 to the chromatin. BRD4 can thus no longer recruit Mediator to the DNA, silencing target gene expression. Right: Reduced PP2A activity increases the abundance of phosphorylated BRD4 (pBRD4). Despite the binding of BETi to its BRD regions, pBRD4 can still localize to the chromatin and interact with Mediator, maintaining transcription of target genes.
Paper: Targeting Bromodomain and Extraterminal Proteins in Breast Cancer. Jennifer M. Sahni, et al. Pharmacol Res. ;129:156-176. PMC5828951, F2
Pathway figure: Targeting Bromodomain and Extraterminal Proteins in Breast Cancer
